Pathway figure: Transcriptional regulation of the differentiation of Th1 cells
Paper: Nuclear Receptors and Autoimmune Disease: The Potential of PPAR Agonists to Treat Multiple Sclerosis,. Michael K. Racke, et al. J Nutr. ;136(3):700. PMC2819754, F1
Text mining of the figure suggests these Homo sapiens genes: APC, CD28, TYK2, JAK2, IFNG, STAT1, STAT4, FOS

Caption: Transcriptional regulation of the differentiation of Th1 cells. IL-12 activates the STAT4 pathway while IFN-γ activates the STAT1 or T-bet pathway. It is unclear where PPARs regulate these pathways at a molecular level.
